Reaction catalysed:
- heme b + 3 reduced [NADPH--hemoprotein reductase] + 3 O2 = biliverdin IXalpha + CO + Fe(2+) + 3 oxidized [NADPH--hemoprotein reductase] + 3 H2O + H(+)
Rhea reactions: heme b + 3 reduced [NADPH--hemoprotein reductase] + 3 O2 = biliverdin IXalpha + CO + Fe(2+) + 3 oxidized [NADPH--hemoprotein reductase] + 3 H2O + H(+) (RHEA:21764)

Swiss-Prot proteins (54 in 46 organisms):
- Arabidopsis thaliana (Mouse-ear cress): HO1 (O48782), HO3 (Q9C9L4), HO4 (Q9LQC0)
- Bacillus anthracis: isdG (Q81L50)
- Bacillus anthracis (strain A0248): isdG (C3PAD1)
- Bacillus anthracis (strain CDC 684 / NRRL 3495): isdG (C3L7Z8)
- Bacillus cereus (strain 03BB102): isdG (C1ETY1)
- Bacillus cereus (strain AH187): isdG (B7HRI4)
- Bacillus cereus (strain AH820): isdG (B7JR48)
- Bacillus cereus (strain ATCC 10987 / NRS 248): isdG (Q72ZK2)
- Bacillus cereus (strain ATCC 14579 / DSM 31 / CCUG 7414 / JCM 2152 / NBRC 15305 / NCIMB 9373 / NCTC 2599 / NRRL B-3711): isdG (Q812Q3)
- Bacillus cereus (strain B4264): isdG (B7HF56)
- Bacillus cereus (strain G9842): isdG (B7IJU1)
- Bacillus cereus (strain Q1): isdG (B9J044)
- Bacillus cereus (strain ZK / E33L): isdG (Q633Q1)
- Bacillus mycoides (strain KBAB4) (Bacillus weihenstephanensis): isdG (A9VJK2)
- Bacillus subtilis (strain 168): hmoA (O31534), hmoB (P38049)
- Bacillus thuringiensis (strain Al Hakam): isdG (A0RJE3)
- Bacillus thuringiensis subsp. konkukian (strain 97-27): isdG (Q6HCY5)
- Bos taurus (Bovine): HMOX1 (Q5E9F2)
- Corynebacterium diphtheriae (strain ATCC 700971 / NCTC 13129 / Biotype gravis): hmuO (P71119)
- Gallus gallus (Chicken): HMOX1 (P14791)
- Guillardia theta (Cryptophyte) (Cryptomonas phi): ho (O78497)
- Halalkalibacterium halodurans (strain ATCC BAA-125 / DSM 18197 / FERM 7344 / JCM 9153 / C-125) (Bacillus halodurans): isdG (Q9K7R6)
- Homo sapiens (Human): HMOX1 (P09601), HMOX2 (P30519)
- Listeria innocua serovar 6a (strain ATCC BAA-680 / CLIP 11262): isdG (Q7AP29)
- Listeria monocytogenes serotype 4a (strain HCC23): isdG (B8DCJ3)
- Listeria monocytogenes serotype 4b (strain CLIP80459): isdG (C1KZZ5)
- Listeria monocytogenes serotype 4b (strain F2365): isdG (Q723G7)
- Listeria monocytogenes serovar 1/2a (strain ATCC BAA-679 / EGD-e): isdG (Q92EH3)
- Listeria welshimeri serovar 6b (strain ATCC 35897 / DSM 20650 / CCUG 15529 / CIP 8149 / NCTC 11857 / SLCC 5334 / V8): isdG (A0AFT8)
- Lotus japonicus (Lotus corniculatus var. japonicus): HO1 (I3SL57)
- Macaca fascicularis (Crab-eating macaque) (Cynomolgus monkey): HMOX2 (Q2PG53)
- Methylovulum psychrotolerans: ho (A0A2S5CRW1)
- Mus musculus (Mouse): Hmox1 (P14901), Hmox2 (O70252)
- Nostoc sp. (strain PCC 7120 / SAG 25.82 / UTEX 2576): ho (Q8YVS7)
- Oryctolagus cuniculus (Rabbit): HMOX2 (P43242)
- Oryza sativa subsp. japonica (Rice): HO1 (Q69XJ4)
- Pongo abelii (Sumatran orangutan) (Pongo pygmaeus abelii): HMOX1 (Q5R7E3)
- Porphyra purpurea (Red seaweed) (Ulva purpurea): pbsA (P51271)
- Pyropia yezoensis (Susabi-nori) (Porphyra yezoensis): pbsA (Q1XDL5)
- Rattus norvegicus (Rat): Hmox1 (P06762), Hmox2 (P23711), Hmox3 (O70453)
- Rhodella violacea (Red alga): pbsA (O19998)
- Shouchella clausii (strain KSM-K16) (Alkalihalobacillus clausii): isdG (Q5WCF2)
- Sus scrofa (Pig): HMOX1 (P32394)
- Synechocystis sp. (strain ATCC 27184 / PCC 6803 / Kazusa): ho1 (P72849), ho2 (P74133)
- Takifugu rubripes (Japanese pufferfish) (Fugu rubripes): hmox (O73688)
- Xanthomonas campestris pv. campestris (strain 8004): bphO (A0A0H2XEA6)

This is EC 1.14.14.18, heme oxygenase (biliverdin-producing).
Other names: heme oxidase; heme oxygenase; heme oxygenase (decyclizing)
Class: Oxidoreductases (EC 1.-.-.-) > Acting on paired donors, with incorporation or reduction of molecular oxygen. The oxygen incorporated need not be derived from O2 (EC 1.14.-.-) > With reduced flavin or flavoprotein as one donor, and incorporation of one atom of oxygen (EC 1.14.14.-)
Comments:
- This mammalian enzyme participates in the degradation of heme.
- The terminal oxygen atoms that are incorporated into the carbonyl groups of pyrrole rings A and B of biliverdin are derived from two separate oxygen molecules.
- The third oxygen molecule provides the oxygen atom that converts the alpha-carbon to CO.
- The enzyme requires NAD(P)H and EC 1.6.2.4. cf. EC 1.14.15.20.
- Formerly EC 1.14.99.3.
